Operon: ydfABC (SMP0002191, PW002259)

Organism: Escherichia coli
Category: Protein

Summary
The ydfABC operon in E. coli contains three genes that encode uncharacterized proteins. The genes involved may be prophage genes, and thus have no known function in E. coli. There are no currently known activators or repressors of this operon.

References
PMID 2477663